# CYP8B1 (7-alpha-hydroxycholest-4-en-3-one 12-alpha-hydroxylase, Q9UNU6), Homo sapiens

Lipid metabolism enzyme curated in SwissLipids (SLP:000001319). Curated reactions: 1.

- 7α-hydroxycholest-4-en-3-one + O2 + reduced [NADPH—hemoprotein reductase] => 7α,12α-dihydroxycholest-4-en-3-one + H+ + H2O + oxidized [NADPH—hemoprotein reductase] [RHEA:46753]